Regulator: ELK4 (ETS transcription factor ELK4)
Species: Homo sapiens
Database: CollecTRI2
Regulator class: DNA-binding transcription factor
Content: signed links from curated resources and from text mining of abstracts (ExTRI2); counts in brackets are statements of an increase or a decrease

Activated targets (18):
- MDM4 (MDM4 regulator of p53): ExTRI2 (2 up, 0 down); PMID 33429878
- KDM5A (lysine demethylase 5A): ExTRI2 (2 up, 0 down); PMID 34372882
- LRG1 (leucine rich alpha-2-glycoprotein 1): ExTRI2; PMID 37786278
- HCG11 (HLA complex group 11): ExTRI2 (2 up, 0 down); PMID 33402177
- LAMB3 (laminin subunit beta 3): ExTRI2; PMID 32398865
- CCL3 (C-C motif chemokine ligand 3): ExTRI2; PMID 37529050
- AAK1 (AP2 associated kinase 1): ExTRI2; PMID 36525473
- EGR1 (early growth response 1): ExTRI2, NTNU Curated (6 up, 0 down); PMID 23063436, 14770179, 10194767, 20554967, 17982074
- ZBTB7B (zinc finger and BTB domain containing 7B): ExTRI2; PMID 20847520
- CDKN1A (cyclin dependent kinase inhibitor 1A): ExTRI2; PMID 28716526
- HDC (histidine decarboxylase): ExTRI2; PMID 37529050
- FOS (Fos proto-oncogene, AP-1 transcription factor subunit): ExTRI2, TRRUST, TFactS, GEREDB, NTNU Curated, DoRothEA_A (9 up, 2 down); PMID 9734357, 11846562, 9130707, 20637912, 23063436, 8986626, 9111305, 8764983 and 4 more
- INSIG2 (insulin induced gene 2): GOA, SIGNOR, NTNU Curated (4 up, 0 down); PMID 20145255
- MED29 (mediator complex subunit 29): ExTRI2; PMID 35526007
- MCL1 (MCL1 apoptosis regulator, BCL2 family member): ExTRI2, TRRUST (4 up, 0 down); PMID 21846680
- EGR2 (early growth response 2): ExTRI2; PMID 20554967
- CCL4 (C-C motif chemokine ligand 4): ExTRI2; PMID 37529050
- SNHG22 (small nucleolar RNA host gene 22): ExTRI2 (2 up, 0 down); PMID 34663788

Repressed targets (5):
- CDC20 (cell division cycle 20): ExTRI2 (0 up, 2 down); PMID 33851100
- MAPK1 (mitogen-activated protein kinase 1): ExTRI2; PMID 17982074
- MIR620 (microRNA 620): ExTRI2; PMID 33402177
- PTEN (phosphatase and tensin homolog): ExTRI2; PMID 37519006
- SYNM (synemin): ExTRI2; PMID 31461342

Targets with no sign in the literature, given a positive sign by the database's default rules (8):
- NR2C2 (nuclear receptor subfamily 2 group C member 2): TRRUST; PMID 21126370
- PJA2 (praja ring finger ubiquitin ligase 2): ExTRI2; PMID 34372882
- SRF (serum response factor): ExTRI2; PMID 24758171
- KSR1 (kinase suppressor of ras 1): ExTRI2; PMID 34372882
- FBXO22 (F-box protein 22): ExTRI2; PMID 37519006
- CCT8 (chaperonin containing TCP1 subunit 8): NTNU Curated; PMID 12788937
- TGFB1 (transforming growth factor beta 1): ExTRI2; PMID 37853001
- G6PC1 (glucose-6-phosphatase catalytic subunit 1): ExTRI2; PMID 28655758
